Glycan: IV3GlcA-nLc6-Cer
KEGG glycan G02859
Also called: (Gal)3 (Glc)1 (GlcA)1 (GlcNAc)2 (Cer)1

## Properties
* Mass: 1231.1 (Cer)
* Composition: (Gal)3 (Glc)1 (GlcA)1 (GlcNAc)2 (Cer)1

## Cross-references
* CCSD
* GlyTouCan: G81408RV
* JCGGDB: JCGG-STR027467
